met-L-ala-L (cpd11590) in ModelSEED biochemistry

formula C8H15N2O3S, charge -1, mass 219.0

Formed in:
- H2O [inside] + ATP [inside] + met-L-ala-L [outside] => ADP [inside] + Phosphate [inside] + H+ [inside] + met-L-ala-L [inside] (rxn05536, EC 3.A.1.5.-)
- H+ [outside] + met-L-ala-L [outside] <=> H+ [inside] + met-L-ala-L [inside] (rxn12544)
Consumed in:
- H2O + H+ + met-L-ala-L <=> L-Alanine + L-Methionine (rxn12636)